Interfering with TNFAlpha-TNFR2 signaling pathway via blocking the receptor
TNFα-TNFR2 signaling pathway in control of the neural stem/progenitor cell immunosuppressive effect: Different experimental approaches to assess this hypothetical mechanism behind their immunological function. Sara Shamdani, et al. Stem Cell Res Ther. 2020;11:307. PMC7374874, Fig. 1

Interfering with TNFα-TNFR2 signaling pathway via blocking the receptor. This schematic depicts our primary hypothesis based on the direct involvement of TNFα-TNFR2 axis in immunomodulatory functions observed by NSCs. In order to validate this hypothesis, we should hamper this signaling pathway either, a) by knocking out the TNFR2 gene or harvesting NSCs from TNFR2 KO mice or b) by neutralizing TNFR2 expressed on NSCs using anti-TNFR2 monoclonal anti-body. Then, after creating these two co-culture conditions, one should assess if NSCs are still able to exert their immunosuppressive function on T cells. TCR, T cell receptor; mTNFα, membrane form of TNFα

Text mining of the figure suggests these Homo sapiens genes: TNFRSF1B, TNF, CD3E, CD3D, CD3G, CD247, TRA, TRB, TRD, TRG, CD28
